10 reactions in ModelSEED biochemistry, ordered through shared intermediates.

1. Indoleacetate + Glucosylated-Glucose-Acceptors <=> IAA-N-Glc + Non-Glucosylated-Glucose-Acceptors
  RXN-9076.c, rxn25354; EC 2.4.1.-
2. H2O + IAA-Asp-N-Glc <=> L-Aspartate + IAA-N-Glc
  RXN-9077.c, rxn25355; EC 3.5.1.-; dG'0 -0.9 +/- 0.7 kcal/mol (eQuilibrator)
3. ATP + L-Aspartate + Indoleacetate <=> PPi + AMP + H+ + IAA-Asp
  RXN-2946.c, rxn23822; EC 6.3.-.-; dG'0 -8.9 +/- 0.6 kcal/mol (eQuilibrator)
4. Glucosylated-Glucose-Acceptors + IAA-Asp <=> IAA-Asp-N-Glc + Non-Glucosylated-Glucose-Acceptors
  RXN-9074.c, rxn25352; EC 2.4.1.-
5. Indoleacetate + Glucosylated-Glucose-Acceptors <=> IAA-N-Glc
  unnamed reaction, rxn43052
6. H2O + IAA-Glu-N-Glc <=> L-Glutamate + IAA-N-Glc
  RXN-9078.c, rxn25356; EC 3.5.1.-; dG'0 -3.1 +/- 0.7 kcal/mol (eQuilibrator)
7. ATP + L-Glutamate + Indoleacetate <=> PPi + AMP + H+ + IAA-Glu
  RXN-2947.c, rxn23823; EC 6.3.-.-; dG'0 -6.7 +/- 0.6 kcal/mol (eQuilibrator)
8. Glucosylated-Glucose-Acceptors + IAA-Glu <=> IAA-Glu-N-Glc + Non-Glucosylated-Glucose-Acceptors
  RXN-9075.c, rxn25353; EC 2.4.1.-
9. Glucosylated-Glucose-Acceptors + IAA-Glu <=> IAA-Glu-N-Glc
  unnamed reaction, rxn40794
10. Glucosylated-Glucose-Acceptors + IAA-Asp <=> IAA-Asp-N-Glc
  unnamed reaction, rxn47062

The MetaCyc pathway above is indole-3-acetate inactivation VIII.
Classes: Indole-3-acetate Inactivation; Inactivation; Activation/Inactivation/Interconversion